slc26a6 (ZFIN:ZDB-GENE-081105-83)
GO-CAM causal activity model. Organism: Danio rerio.

Annotated activities:
- slc26a6.1 acts causally upstream of or within monoatomic anion homeostasis [direct assay: PMID 19641131]
- slc26a6.1 acts causally upstream of or within response to salt stress [direct assay: PMID 19641131]